Equation: 3'-phosphoadenylyl sulfate + H2O = sulfate + adenosine 3',5'-bisphosphate + 2 H(+)
Left side:
- 3'-phosphoadenylyl sulfate [3'-phosphonato-5'-adenylyl sulfate(4−)]: CHEBI:58339; formula C10H11N5O13P2S, charge -4; SMILES Nc1ncnc2c1ncn2[C@@H]1O[C@H](COP(=O)([O-])OS(=O)(=O)[O-])[C@@H](OP(=O)([O-])[O-])[C@H]1O
- H2O [water]: CHEBI:15377; formula H2O, charge 0; SMILES O
Right side:
- sulfate: CHEBI:16189; formula O4S, charge -2; SMILES O=S(=O)([O-])[O-]
- adenosine 3',5'-bisphosphate [adenosine 3',5'-bismonophosphate(4−)]: CHEBI:58343; formula C10H11N5O10P2, charge -4; SMILES Nc1ncnc2c1ncn2[C@@H]1O[C@H](COP(=O)([O-])[O-])[C@@H](OP(=O)([O-])[O-])[C@H]1O
- 2 x H(+) [hydron]: CHEBI:15378; formula H, charge 1; SMILES [H+]
Reaction SMILES (left to right): NC1=NC=NC2=C1N=CN2[C@@H]1O[C@H](COP(=O)([O-])OS(=O)(=O)[O-])[C@@H](OP(=O)([O-])[O-])[C@H]1O.[H]O[H]>>O=S(=O)([O-])[O-].NC1=NC=NC2=C1N=CN2[C@@H]1O[C@H](COP(=O)([O-])[O-])[C@@H](OP(=O)([O-])[O-])[C@H]1O.[H+].[H+]
Status: approved, chemically balanced.

Literature: PMID:13864264

Enzyme classification: EC 3.6.2.2, phosphoadenylylsulfatase
Gene Ontology function: GO:0050186 phosphoadenylylsulfatase activity
Cross-references: MetaCyc PHOSPHOADENYLYLSULFATASE-RXN; KEGG R00507
Rhea entry RHEA:11232.
